Compound: Clocapramine dihydrochloride
KEGG compound C12937

[Properties]
- Formula: C28H37ClN4O. 2HCl
- Exact mass: 552.2189
- Mol weight: 553.9945

[Cross-references]
- CAS: 28058-62-0
- PubChem: 583326
- ChEBI: 31417
- NIKKAJI: J262.638A
